Pathway: glycine biosynthesis
Organism: Bacillus cereus (strain ZK / E33L)

Class: Amino-acid biosynthesis

Sub-pathway: glycine from L-serine
Step 1 of 1: Serine hydroxymethyltransferase, gene glyA (BCE33L5015), UniProt Q630T3, EC 2.1.2.1
  (6R)-5,10-methylene-5,6,7,8-tetrahydrofolate + glycine + H2O = (6S)-5,6,7,8-tetrahydrofolate + L-serine [RHEA:15481]
  Cofactors: pyridoxal 5'-phosphate
  Location: Cytoplasm
  Function: Catalyzes the reversible interconversion of serine and glycine with tetrahydrofolate (THF) serving as the one-carbon carrier. This reaction serves as the major source of one-carbon groups required for the biosynthesis of purines, thymidylate, methionine, and other important biomolecules. Also exhibits THF-independent aldolase activity toward beta-hydroxyamino acids, producing glycine and aldehydes, via a retro-aldol mechanism.
  Evidence for the pathway: by sequence model
